Anticoagulants
Mus musculus, Comparative Toxicogenomics Database, MeSH D000925

Interactions in context:
- VKORC1 protein polymorphism affects the susceptibility to Anticoagulants (PMID 27196872)
